MNXR199112: ADP-L-glycero-beta-D-manno-heptose:an alpha-Kdo-(2->4)-alpha-Kdo-(2->6)-[lipid A] 5-alpha-heptosyltransferase

Reaction: ADP-L-glycero-beta-D-manno-heptose + G00651 = ADP + G06499
Not balanced or not checked.
Compounds:
- ADP-L-glycero-beta-D-manno-heptose (MNXM1108522; chebi:61506), C17H25N5O16P2, charge -2, SMILES NC1=C2N=CN([C@@H]3O[C@H](COP(=O)([O-])OP(=O)([O-])O[C@@H]4O[C@H]([C@@H](O)CO)[C@@H](O)[C@H](O)[C@@H]4O)[C@@H](O)[C@H]3O)C2=NC=N1
- G00651 (MNXM512406; keggG:G00651)
- ADP (MNXM40333; chebi:456216), C10H12N5O10P2, charge -3, SMILES NC1=NC=NC2=C1N=CN2[C@@H]1O[C@H](COP(=O)([O-])OP(=O)([O-])[O-])[C@@H](O)[C@H]1O
- G06499 (MNXM516906; keggG:G06499)
EC numbers: 2.4.99.23 (lipopolysaccharide heptosyltransferase I)

The same reaction in each source database:
- KEGG R13003 (ADP-L-glycero-beta-D-manno-heptose:an alpha-Kdo-(2->4)-alpha-Kdo-(2->6)-[lipid A] 5-alpha-heptosyltransferase): ADP-L-glycero-beta-D-manno-heptose + G00651 <=> ADP + G06499
